N-(3-Oxododecanoyl)homoserine lactone
KEGG compound C11840

Properties:
Formula: C16H27NO4
Exact mass: 297.1940
Mol weight: 297.39

Cross-references:
CAS: 152833-54-0
PubChem: 14002
NIKKAJI: J1.006.258F
